Impacts of the STING‐IFNAR1‐STAT1‐IRF1 pathway on the cellular immune reaction induced by fractionated irradiation
Impacts of the STING‐IFNAR1‐STAT1‐IRF1 pathway on the cellular immune reaction induced by fractionated irradiation. Junyan Du, et al. Cancer Sci. 2022 Apr;113(4):1352-1361. PMC8990811, F1

Fractionated irradiation (IR) activates the immune response in cancer cells. (A) Time course of fractionated IR. Bright‐field images show KYSE‐450 cells before and after treatment with irradiation at 60 Gy/20 fractions (fr). Scale bar = 100 µm. (B) Biological processes activated during the clinical irradiation of KYSE‐450 cells. The Gene Ontology (GO) terms were enriched in differentially expressed genes as determined by the RNA‐sequencing of non‐IR cells and cells treated with 30 Gy/10 fr IR. (C) GO enrichment network of KYSE‐450 cells exposed to irritation at 30 Gy/10 fr. (D) Kyoto Encyclopedia of Genes and Genomes map of cell adhesion molecule pathways in KYSE‐450 cells exposed to 30 Gy/10 fr. (E) Relative expression of HLA‐B, HLA‐DRB1, and programmed cell death‐ligand 1 (PD‐L1) during fractionated irradiation. Each time point was calculated as the percentage in the 30 Gy/10 fr group. APC, antigen‐presenting cell; DC, dendritic cell; PD‐L1, programmed cell death‐ligand 1; RT, radiotherapy

Automatic matches of the figure's words to Homo sapiens gene names (unchecked): APC, CD80, CD86, ICOSLG, CD58, CD40, ALCAM, PVR, ITGAL, ITGB2, CD22, CD2, CD28, CTLA4, ICOS, CD4, PDCD1, CD6, CD226, TIGIT, PTPRC, SPN, TH, HLA-DRB1, HLA-B
